Unprecedented Monoterpenoid Polyprenylated Acylphloroglucinols with a Rare 6/6/5/4 Tetracyclic Core, Enhanced MCF-7 Cells’ Sensitivity to Camptothecin by Inhibiting the DNA Damage Response
Unprecedented Monoterpenoid Polyprenylated Acylphloroglucinols with a Rare 6/6/5/4 Tetracyclic Core, Enhanced MCF-7 Cells’ Sensitivity to Camptothecin by Inhibiting the DNA Damage Response. Xiang-Zhong Liu, et al. Biomedicines. 2021 Oct;9(10):1473. PMC8533472, SF1

Plausible Biosynthetic Pathway to 1–3.
